A model for the role of ATP-mediated interaction between Rtg2 and Mks1 in ATP homeostasis
Adenosine Triphosphate (ATP) Is a Candidate Signaling Molecule in the Mitochondria-to-Nucleus Retrograde Response Pathway. Feng Zhang, et al. Genes (Basel). 2013 Mar;4(1):86-100. PMC3899953, F6

A model for the role of ATP-mediated interaction between Rtg2 and Mks1 in ATP homeostasis. See text for details.

Automatic matches of the figure's words to Homo sapiens gene names (unchecked): MKS1, ACO1, IDH1, IDH2
